MNXR182989: reaction in the MetaNetX namespace

Reaction: UDP + (Gal)1(GalNAc)1(GlcNAc)2 = UDP-N-acetyl-alpha-D-glucosamine + (Gal)1(GalNAc)1(GlcNAc)1(Ser/Thr)1
Not balanced or not checked.
Compounds:
- UDP (MNXM1102128; chebi:58223), C9H11N2O12P2, charge -3, SMILES O=C1C=CN([C@@H]2O[C@H](COP(=O)([O-])OP(=O)([O-])[O-])[C@@H](O)[C@H]2O)C(=O)N1
- (Gal)1(GalNAc)1(GlcNAc)2 (MNXM173990; seedM:cpd21625)
- UDP-N-acetyl-alpha-D-glucosamine (MNXM1104529; chebi:57705), C17H25N3O17P2, charge -2, SMILES CC(=O)N[C@H]1[C@@H](OP(=O)([O-])OP(=O)([O-])OC[C@H]2O[C@@H](N3C=CC(=O)NC3=O)[C@H](O)[C@@H]2O)O[C@H](CO)[C@@H](O)[C@@H]1O
- (Gal)1(GalNAc)1(GlcNAc)1(Ser/Thr)1 (MNXM173989; seedM:cpd21521)

The same reaction in each source database:
- ModelSEED rxn39514: UDP-N-acetylglucosamine + (Gal)1(GalNAc)1(GlcNAc)1(Ser/Thr)1 = UDP + (Gal)1(GalNAc)1(GlcNAc)2
